A drug

[Properties]
* Source: Lithospermum erythrorhizon, Macrotomia euchroma, Macrotomia
* Component: Lithospermic acid, Lithospermoside, Allantoin, Shikonin, Acetylshikonin, Isobutylshikonin, beta,beta-Dimethylacrylshikonin, Rosmarinate, Polysaccharide, beta-Hydroxyisovalerylshikonin, Isovalerylshikonin, alpha-Methyl-n-butylshikonin, Deoxyshikonin, Teracrylshikonin, Androalkannin

[Efficacy]
* Wound healing

The drug described above: Lithospermum root (JP18)
KEGG drug D04705
Also called: Macrotomiae radix; Lithospermum root (TN)

[Classification]
* Therapeutic category of drugs in Japan > 5  Crude drugs and Chinese medicine formulations > 51  Crude drugs > 510  Crude drugs > 5100  Crude drugs
* Classification of Japanese OTC drugs > Agents for integumentary system > 61 Other agents for integumentary system
* Classification of Japanese OTC drugs > Agents for dental and stomatological use > 74 Stomatitis remedies
* Risk category of Japanese OTC drugs > Third-class OTC drugs > Crude drugs > Lithospermum root
* Traditional Chinese Medicine in Japan > Crude drugs > Drugs for clearing heat > Drugs for clearing heat
* Traditional Chinese Medicine in Japan > Crude drugs > Drugs for external use > Drugs for external use
* Crude drugs > Dicot plants: asterids > Boraginaceae (borage family)
* Drugs listed in the Japanese Pharmacopoeia > Crude drugs

[Comment]
* Boraginaceae (borage family) Lithospermum root
* Major component: Shikonin
* Boraginaceae (borage family) Macrotomia euchroma root
* Therapeutic category: 5100
* Product: D04705<JP>

[Cross-references]
* PubChem: 17398144
